Bacteroides infection
KEGG disease H02076
Category: Bacterial infectious disease

The genus Bacteroides, anaerobic, bile-resistant, non-spore-forming, gram-negative rod, is capable of causing very serious infections (e.g., intra-abdominal sepsis and bacteremia). Particularly, intra-abdominal sepsis is the most common infection caused by Bacteroides. Bacteroides bacteremia generally is characterized by thrombophlebitis, metastatic infection, hyperbilirubinemia, and high mortality rate.

Pathogens
* Bacteroides fragilis

Parent group
* Anaerobic infection

Classification
* Genome-based classification of infectious diseases > Bacterial infections > Infections caused by bacteroidetes

Cross-references
* MeSH: D001442

References
* Wexler HM. Bacteroides: the good, the bad, and the nitty-gritty. Clin Microbiol Rev 20:593-621 (2007) doi:10.1128/CMR.00008-07
* Brook I. The role of anaerobic bacteria in bacteremia. Anaerobe 16:183-9 (2010) doi:10.1016/j.anaerobe.2009.12.001
